beta-D-galactosyl-(1->4)-N-acetyl-beta-D-glucosaminyl-(1->3)-beta-D-galactosyl-(1->4)-beta-D-glucosylceramide (Homo sapiens): relations recorded in Recon X
These relations were computed from reaction records, so a cited paper may support only one of the underlying steps.

beta-D-galactosyl-(1->4)-N-acetyl-beta-D-glucosaminyl-(1->3)-beta-D-galactosyl-(1->4)-beta-D-glucosylceramide is produced from N-acetyl-beta-D-glucosaminyl-(1->3)-beta-D-galactosyl-(1->4)-beta-D-glucosylceramide(d18:1(4E)) [PMID 10072769]; UDP-D-galactose(2-) [PMID 10072769].
beta-D-galactosyl-(1->4)-N-acetyl-beta-D-glucosaminyl-(1->3)-beta-D-galactosyl-(1->4)-beta-D-glucosylceramide is used to produce UDP(3-) [PMID 12855703]; alpha-D-Gal-(1->3)-beta-D-Gal-(1->4)-beta-D-GlcNAc-(1->3)-beta-D-Gal-(1->4)-beta-D-Glc-(1<->1')-Cer [PMID 12855703]; alpha-L-Fuc-(1->2)-beta-D-Gal-(1->4)-beta-D-GlcNAc-(1->3)-beta-D-Gal-(1->4)-beta-D-Glc-(1->1')-Cer [PMID 2118655]; alpha-Neup5NAc-(2->3)-beta-D-Galp-(1->4)-beta-D-GlcpNAc-(1->3)-beta-D-Galp-(1->4)-beta-D-Glcp-(1<->1')-Cer [PMID 10206952]; cytidine 5'-monophosphate(2-) [PMID 10206952].
beta-D-galactosyl-(1->4)-N-acetyl-beta-D-glucosaminyl-(1->3)-beta-D-galactosyl-(1->4)-beta-D-glucosylceramide reacts with CMP-N-acetyl-beta-neuraminate(2-) [PMID 10206952]; GDP-L-fucose(2-) [PMID 2118655, 10386598]; UDP-N-acetyl-alpha-D-glucosamine(2-) [PMID 12855703].